Fructose utilization

Functional roles, each with the reactions it catalyses.

Fructokinase (EC 2.7.1.4)
  ATP + D-Fructose <=> ADP + H+ + D-fructose-6-phosphate (rxn00547)
1-phosphofructokinase (EC 2.7.1.56)
  ATP + D-fructose-1-phosphate <=> ADP + H+ + D-fructose-1,6-bisphosphate (rxn01492)
  ATP + D-Tagatose 6-phosphate <=> ADP + H+ + D-Tagatose 1,6-biphosphate (rxn02314)
PTS system, fructose-specific IIA component (EC 2.7.1.69)
  Phosphoenolpyruvate [inside] + D-Fructose [outside] => Pyruvate [inside] + D-fructose-1-phosphate [inside] (rxn05560)
PTS system, fructose-specific IIB component (EC 2.7.1.69)
  Phosphoenolpyruvate [inside] + D-Fructose [outside] => Pyruvate [inside] + D-fructose-1-phosphate [inside] (rxn05560)
PTS system, fructose-specific IIC component (EC 2.7.1.69)
  Phosphoenolpyruvate [inside] + D-Fructose [outside] => Pyruvate [inside] + D-fructose-1-phosphate [inside] (rxn05560)

Class: Carbohydrates > Monosaccharides